Pdlim5 (MGI:MGI:1927489)
Organism: Mus musculus
Type: Gene Ontology causal activity model

Annotated activities:
- Pdlim5 has protein binding [PMID 10833443]
Other statements:
- Pdlim5 (located in Z disc) [PMID 10833443]